Sulfur metabolism
KEGG reference pathway map00920
Class: Metabolism > Energy metabolism

Sulfur is an essential element for life and the metabolism of organic sulfur compounds plays an important role in the global sulfur cycle. Sulfur occurs in various oxidation states ranging from +6 in sulfate to -2 in sulfide (H2S). Sulfate reduction can occur in both an energy consuming assimilatory pathway and an energy producing dissimilatory pathway. The assimilatory pathway, which is found in a wide range of organisms, produces reduced sulfur compounds for the biosynthesis of S-containing amino acids and does not lead to direct excretion of sulfide. In the dissimilatory pathway, which is restricted to obligatory anaerobic bacterial and archaeal lineages, sulfate (or sulfur) is the terminal electron acceptor of the respiratory chain producing large quantities of inorganic sulfide. Both pathways start from the activation of sulfate by reaction with ATP to form adenylyl sulfate (APS). In the assimilatory pathway APS is converted to 3'-phosphoadenylyl sulfate (PAPS) and then reduced to sulfite, and sulfite is further reduced to sulfide by the assimilatory sulfite reductase. In the dissimilatory pathway APS is directly reduced to sulfite, and sulfite is further reduced to sulfide by the dissimilatory sulfite reductase. The capacity for oxidation of sulfur is quite widespread among bacteria and archaea, comprising phototrophs and chemolithoautotrophs. The SOX (sulfur-oxidation) system is a well-known sulfur oxidation pathway and is found in both photosynthetic and non-photosynthetic sulfur-oxidizing bacteria. Green sulfur bacteria and purple sulfur bacteria carry out anoxygenic photosynthesis with reduced sulfur compounds such as sulfide and elemental sulfur, as well as thiosulfate (in some species with the SOX system), as the electron donor for photoautotrophic growth. In some chemolithoautotrophic sulfur oxidizers (such as Thiobacillus denitrificans), it has been suggested that dissimilatory sulfur reduction enzymes operate in the reverse direction, forming a sulfur oxidation pathway from sulfite to APS and then to sulfate.

Assimilatory sulfate reduction, sulfate => H2S (module M00176)
1) Sulfate <=> Adenylyl sulfate. Reaction R00529: ATP + Sulfate <=> Diphosphate + Adenylyl sulfate [EC 2.7.7.4]. Catalysed by bifunctional enzyme CysN/CysC (cysNC, K00955); sulfate adenylyltransferase subunit 1 (cysN, K00956); sulfate adenylyltransferase subunit 2 (cysD, K00957); sulfate adenylyltransferase (sat, met3, K00958); 3'-phosphoadenosine 5'-phosphosulfate synthase (PAPSS, K13811). Genes: human PAPSS2, PAPSS1; budding yeast MET3; Arabidopsis APS2, APS1, APS3, APS4; E. coli cysN, cysD.
2) Adenylyl sulfate => 3'-Phosphoadenylyl sulfate. Reaction R00509: ATP + Adenylyl sulfate <=> ADP + 3'-Phosphoadenylyl sulfate [EC 2.7.1.25]. Catalysed by adenylylsulfate kinase (cysC, K00860); bifunctional enzyme CysN/CysC (cysNC, K00955); 3'-phosphoadenosine 5'-phosphosulfate synthase (PAPSS, K13811). Genes: human PAPSS2, PAPSS1; budding yeast MET14; Arabidopsis APK, APK3, AKN2, APK4, APS2, APS1, APS3, APS4; E. coli cysC.
3) 3'-Phosphoadenylyl sulfate => Sulfite. Reaction R02021: Thioredoxin + 3'-Phosphoadenylyl sulfate <=> Thioredoxin disulfide + Sulfite + Adenosine 3',5'-bisphosphate [EC 1.8.4.8]. Catalysed by phosphoadenosine phosphosulfate reductase (cysH, K00390). Genes: budding yeast MET16; E. coli cysH.
4) Sulfite <=> Hydrogen sulfide. Reaction R00858: Hydrogen sulfide + 3 NADP+ + 3 H2O <=> Sulfite + 3 NADPH + 3 H+ [EC 1.8.1.2]. Catalysed by sulfite reductase (NADPH) flavoprotein alpha-component (cysJ, K00380); sulfite reductase (NADPH) hemoprotein beta-component (cysI, K00381); anaerobic sulfite reductase subunit C (asrC, K00385); anaerobic sulfite reductase subunit A (asrA, K16950); anaerobic sulfite reductase subunit B (asrB, K16951). Genes: budding yeast MET10, MET5; E. coli cysJ, cysI. Alternatively: Reaction R00859: Hydrogen sulfide + 6 Oxidized ferredoxin + 3 H2O <=> Sulfite + 6 Reduced ferredoxin + 6 H+ [EC 1.8.7.1]. Catalysed by sulfite reductase (ferredoxin) (sir, K00392). Genes: Arabidopsis SIR.

Dissimilatory sulfate reduction, sulfate => H2S (module M00596)
1) Sulfate <=> Adenylyl sulfate. Reaction R00529 (cysNC, cysN, cysD, sat, PAPSS), as in step 1 of module M00176.
2) Adenylyl sulfate <=> Sulfite. Reaction R08553: AMP + Sulfite + FAD <=> Adenylyl sulfate + FADH2 [EC 1.8.99.2]. Catalysed by adenylylsulfate reductase, subunit A (aprA, K00394); adenylylsulfate reductase, subunit B (aprB, K00395).
3) Sulfite <=> Protein-trisulfide. Reaction R00861: Protein-trisulfide + NAD+ + 3 H2O <=> Protein dithiol + Sulfite + NADH + H+ [EC 1.8.1.22]. Catalysed by dissimilatory sulfite reductase alpha subunit (dsrA, K11180); dissimilatory sulfite reductase beta subunit (dsrB, K11181); dissimilatory sulfite reductase flavoprotein subunit (dsrL, K27196).
4) Protein-trisulfide <=> Hydrogen sulfide. Reaction R13227: Hydrogen sulfide + Protein dithiol + 2 p-Benzoquinone <=> Protein-trisulfide + 2 Hydroquinone [EC 1.8.5.10]. Catalysed by [DsrC]-trisulfide reductase subunit M (dsrM, K27187); [DsrC]-trisulfide reductase subunit K (dsrK, K27188); [DsrC]-trisulfide reductase subunit J (dsrJ, K27189); [DsrC]-trisulfide reductase subunit O (dsrO, K27190); [DsrC]-trisulfide reductase subunit P (dsrP, K27191).

Dimethylsulfoniopropionate (DMSP) degradation, demethylation pathway, DMSP => methanethiol (module M00990)
1) S,S-Dimethyl-beta-propiothetin => 3-(Methylthio)propanoate. Reaction R10333: S,S-Dimethyl-beta-propiothetin + Tetrahydrofolate <=> 3-(Methylthio)propanoate + 5-Methyltetrahydrofolate [EC 2.1.1.269]. Catalysed by dimethylsulfoniopropionate demethylase (dmdA, K17486).
2) 3-(Methylthio)propanoate => 3-(Methylthio)propanoyl-CoA. Reaction R10820: ATP + 3-(Methylthio)propanoate + CoA <=> AMP + Diphosphate + 3-(Methylthio)propanoyl-CoA [EC 6.2.1.44]. Catalysed by 3-(methylthio)propionyl---CoA ligase (dmdB, K20034).
3) 3-(Methylthio)propanoyl-CoA => 3-(Methylthio)acryloyl-CoA. Reaction R11130: 3-(Methylthio)propanoyl-CoA + Acceptor <=> 3-(Methylthio)acryloyl-CoA + Reduced acceptor [EC 1.3.99.41]. Catalysed by 3-(methylsulfanyl)propanoyl-CoA dehydrogenase (dmdC, K20035).
4) 3-(Methylthio)acryloyl-CoA => Methanethiol + Acetaldehyde. Reaction R10936: 3-(Methylthio)acryloyl-CoA + 2 H2O <=> Acetaldehyde + Methanethiol + CoA + CO2 [EC 4.2.1.155]. Catalysed by (methylthio)acryloyl-CoA hydratase (dmdD, K20036).

Assimilatory sulfate reduction, plants, sulfate => H2S (module M00987)
1) Sulfate <=> Adenylyl sulfate. Reaction R00529 (cysNC, cysN, cysD, sat, PAPSS), as in step 1 of module M00176.
2) Adenylyl sulfate => Sulfite. Reaction R05717: AMP + Sulfite + Glutathione disulfide <=> Adenylyl sulfate + 2 Glutathione [EC 1.8.4.9]. Catalysed by adenylyl-sulfate reductase (glutathione) (APR, K05907). Genes: Arabidopsis APR2, APR1, APR3.
3) Sulfite <=> Hydrogen sulfide. Reaction R00859 (sir), as in step 4 of module M00176.

Cysteine biosynthesis, serine => cysteine (module M00021)
1) L-Serine => O-Acetyl-L-serine. Reaction R00586: L-Serine + Acetyl-CoA <=> O-Acetyl-L-serine + CoA [EC 2.3.1.30]. Catalysed by serine O-acetyltransferase (cysE, K00640); serine O-acetyltransferase (cysE, K23304). Genes: Arabidopsis SERAT2;1, ATSERAT3;1, SERAT2;2, SERAT3;2, SERAT1;1; E. coli cysE.
2) O-Acetyl-L-serine + Hydrogen sulfide => L-Cysteine. Reaction R00897: O-Acetyl-L-serine + Hydrogen sulfide <=> L-Cysteine + Acetate [EC 2.5.1.47, 2.5.1.65]. Catalysed by cysteine synthase (cysK, K01738); cysteine synthase / O-phosphoserine sulfhydrylase / cystathionine beta-synthase (cysO, K10150); L-3-cyanoalanine synthase/ cysteine synthase (ATCYSC1, K13034); O-acetylhomoserine/O-acetylserine sulfhydrylase (MET17, K17069). Genes: budding yeast MCY1, MET17; Arabidopsis AT1G55880, OASB, CYSD1, OASA2, OASC, OASA1, CYSD2, DES1, CYSC1; E. coli cysK.

Sulfur oxidation, tetrathionate intermediate (S4I) pathway, thiosulfate => sulfur + sulfate + thiosulfate (module M00984)
1) Thiosulfate => Tetrathionate. Reaction R07177: 2 Thiosulfate + Decylubiquinone <=> Tetrathionate + Decylubiquinol [EC 1.8.5.2]. Catalysed by thiosulfate dehydrogenase (quinone) (doxDA, K05908); thiosulfate dehydrogenase (quinone) small subunit (doxA, K16936); thiosulfate dehydrogenase (quinone) large subunit (doxD, K16937). Alternatively: Reaction R00029: 2 Thiosulfate + 2 Ferricytochrome c <=> Tetrathionate + 2 Ferrocytochrome c [EC 1.8.2.2]. Catalysed by thiosulfate dehydrogenase (tsdA, K19713).
2) Tetrathionate => Sulfur + Thiosulfate + Sulfate. Reaction R13400: Tetrathionate + H2O <=> Thiosulfate + Sulfur + Sulfate + H+ [EC 3.12.1.-]. Catalysed by tetrathionate hydrolase (tetH, K27925).

Sulfur oxidation, SOX system, thiosulfate => sulfate (module M00595)
1) Thiosulfate => Sulfate. Reaction R10151: Thiosulfate + 5 H2O + 8 Ferricytochrome c <=> 2 Sulfate + 8 Ferrocytochrome c + 10 H+. Catalysed by L-cysteine S-thiosulfotransferase (soxA, K17222); L-cysteine S-thiosulfotransferase (soxX, K17223); S-sulfosulfanyl-L-cysteine sulfohydrolase (soxB, K17224); sulfane dehydrogenase subunit SoxC (soxC, K17225); sulfur-oxidizing protein SoxY (soxY, K17226); sulfur-oxidizing protein SoxZ (soxZ, K17227); S-disulfanyl-L-cysteine oxidoreductase SoxD (soxD, K22622).

Sulfide oxidation, sulfide => sulfur (module M00985)
1) Hydrogen sulfide => Sulfur. Reaction R09499: Hydrogen sulfide + 2 Ferricytochrome c <=> Sulfur + 2 Ferrocytochrome c + 2 H+ [EC 1.8.2.3]. Catalysed by sulfide dehydrogenase [flavocytochrome c] flavoprotein chain (fccB, K17229); cytochrome subunit of sulfide dehydrogenase (fccA, K17230).

Sulfur reduction, sulfur => sulfide (module M00986)
1) Sulfur => Hydrogen sulfide. Reaction R03533: Sulfur + Reduced acceptor <=> Hydrogen sulfide + Acceptor. Catalysed by sulfur reductase molybdopterin subunit (sreA, K17219); sulfur reductase FeS subunit (sreB, K17220); sulfur reductase membrane anchor (sreC, K17221).

Dimethylsulfoniopropionate (DMSP) degradation, cleavage pathway, DMSP => acrylate => acetyl-CoA (module M00992)
1) Reaction R02574: S,S-Dimethyl-beta-propiothetin <=> Dimethyl sulfide + Acrylic acid [EC 4.4.1.3]. Catalysed by dimethylpropiothetin dethiomethylase (dddL, K16953); dimethylpropiothetin dethiomethylase (dddP, K28067); dimethylpropiothetin dethiomethylase (dddW, K28068); dimethylpropiothetin dethiomethylase (dddY, K28069).
2) Reaction R13454: Acrylic acid <=> Propenoyl-CoA. Catalysed by CoA transferase (acuN, K28070).
3) Reaction R13455: Propenoyl-CoA <=> 3-Hydroxypropanoate. Catalysed by CoA hydratase (acuK, K28071).
4) Reaction R13457: 3-Hydroxypropanoate <=> 3-Oxopropanoate. Catalysed by 3-hydroxypropionate dehydrogenase (dddA, K28060).
5) 3-Oxopropanoate => Acetyl-CoA. Reaction R00705: 3-Oxopropanoate + CoA + NAD+ <=> Acetyl-CoA + CO2 + NADH + H+ [EC 1.2.1.18, 1.2.1.27]. Catalysed by malonate-semialdehyde dehydrogenase (acetylating) / methylmalonate-semialdehyde dehydrogenase (mmsA, iolA, K00140). Genes: human ALDH6A1; Arabidopsis ALDH6B2. Alternatively: Reaction R00706: 3-Oxopropanoate + CoA + NADP+ <=> Acetyl-CoA + CO2 + NADPH + H+ [EC 1.2.1.18]. Catalysed by malonate-semialdehyde dehydrogenase (acetylating) / methylmalonate-semialdehyde dehydrogenase (mmsA, iolA, K00140). Genes: human ALDH6A1; Arabidopsis ALDH6B2.

Further reactions
Sulfate <=> Adenylyl sulfate. Reaction R00530: ADP + Sulfate <=> Orthophosphate + Adenylyl sulfate [EC 2.7.7.5]. Catalysed by sulfate adenylyltransferase (ADP) / ATP adenylyltransferase (APA1_2, K00988); sulfate adenylyltransferase (ADP) / adenylylsulfatase (HINT4, K22966). Genes: budding yeast APA1, APA2; Arabidopsis HINT4.
Adenylyl sulfate => Sulfate. Reaction R00531: Adenylyl sulfate + H2O <=> AMP + Sulfate [EC 3.6.2.1]. Catalysed by sulfate adenylyltransferase (ADP) / adenylylsulfatase (HINT4, K22966). Genes: Arabidopsis HINT4.
3'-Phosphoadenylyl sulfate => Adenosine 3',5'-bisphosphate + Sulfate. Reaction R00507: 3'-Phosphoadenylyl sulfate + H2O <=> Sulfate + Adenosine 3',5'-bisphosphate [EC 3.6.2.2]. Enzyme: phosphoadenylylsulfatase.
3'-Phosphoadenylyl sulfate => Adenylyl sulfate. Reaction R00508: 3'-Phosphoadenylyl sulfate + H2O <=> Adenylyl sulfate + Orthophosphate [EC 3.1.3.7]. Catalysed by 3'(2'), 5'-bisphosphate nucleotidase (cysQ, MET22, K01082); bifunctional oligoribonuclease and PAP phosphatase NrnA (nrnA, K06881); 3'(2'), 5'-bisphosphate nucleotidase / inositol polyphosphate 1-phosphatase (SAL, K15422); Golgi-resident PAP phosphatase (IMPAD1, IMPA3, K15759). Genes: human BPNT1, BPNT2; budding yeast MET22; Arabidopsis AT4G05090, HL, AT5G09290, SAL1, AT5G63990, SAL2; E. coli cysQ.
Sulfite => Sulfate. Reaction R00528: Sulfite + H2O + 2 Ferricytochrome c <=> Sulfate + 2 Ferrocytochrome c + 2 H+ [EC 1.8.2.1]. Catalysed by sulfite dehydrogenase (cytochrome) subunit B (sorB, K00386); sulfite dehydrogenase (cytochrome) subunit A (sorA, K05301).
Sulfite => Sulfate. Reaction R00533: Sulfite + Oxygen + H2O <=> Sulfate + Hydrogen peroxide [EC 1.8.3.1]. Catalysed by sulfite oxidase (SUOX, K00387). Genes: human SUOX; Arabidopsis SOX.
Sulfite <=> Hydrogen sulfide. Reaction R10146: Sulfite + 3 NADH + 3 H+ <=> Hydrogen sulfide + 3 NAD+ + 3 H2O. Catalysed by anaerobic sulfite reductase subunit C (asrC, K00385); anaerobic sulfite reductase subunit A (asrA, K16950); anaerobic sulfite reductase subunit B (asrB, K16951).
O-Succinyl-L-homoserine + Hydrogen sulfide => Succinate + L-Homocysteine. Reaction R01288: O-Succinyl-L-homoserine + Hydrogen sulfide <=> L-Homocysteine + Succinate [EC 2.5.1.48, 2.5.1.-]. Catalysed by cystathionine gamma-synthase (metB, K01739); O-succinylhomoserine sulfhydrylase (metZ, K10764). Genes: budding yeast STR2, HSU1, YML082W; Arabidopsis AT1G33320, MTO1; E. coli metB.
L-Homocysteine => Hydrogen sulfide. Reaction R01283: L-Homocysteine + H2O <=> Hydrogen sulfide + Ammonia + 2-Oxobutanoate [EC 4.4.1.2]. Catalysed by cystathionine gamma-lyase / homocysteine desulfhydrase (mccB, K17217).
Hydrogen sulfide => Polysulfide. Reaction R10152: n Hydrogen sulfide + n Quinone <=> Polysulfide + n Hydroquinone [EC 1.8.5.4]. Catalysed by sulfide:quinone oxidoreductase (sqr, K17218).
Polysulfide => Polysulfide + Hydrogen sulfide. Reaction R10390: Hydrogen + Polysulfide(n) <=> Hydrogen sulfide + Polysulfide(n-1) [EC 1.12.98.4]. Catalysed by sulfhydrogenase subunit alpha (hydA, K17993); sulfhydrogenase subunit delta (hydD, K17994); sulfhydrogenase subunit gamma (sulfur reductase) (hydG, K17995); sulfhydrogenase subunit beta (sulfur reductase) (hydB, K17996).
Hydrogen sulfide => S-Sulfanylglutathione. Reaction R11929: Hydrogen sulfide + Glutathione + Quinone <=> S-Sulfanylglutathione + Hydroquinone [EC 1.8.5.8]. Catalysed by eukaryotic sulfide quinone oxidoreductase (SQOR, K22470). Genes: human SQOR.
S-Sulfanylglutathione => Sulfite. Reaction R08678: S-Sulfanylglutathione + Oxygen + H2O <=> Glutathione + Sulfite [EC 1.13.11.18]. Catalysed by sulfur dioxygenase (ETHE1, K17725). Genes: human ETHE1; Arabidopsis GLY3.
Sulfite => Sulfate. Reaction R11487: Sulfite + Quinone + H2O <=> Sulfate + Hydroquinone [EC 1.8.5.6]. Catalysed by sulfite dehydrogenase (quinone) subunit SoeA (soeA, K21307); sulfite dehydrogenase (quinone) subunit SoeB (soeB, K21308); sulfite dehydrogenase (quinone) subunit SoeC (soeC, K21309).
S,S-Dimethyl-beta-propiothetin => 3-Hydroxypropanoate + Dimethyl sulfide. Reaction R13452: S,S-Dimethyl-beta-propiothetin + H2O <=> Dimethyl sulfide + 3-Hydroxypropanoate. Catalysed by DMSP lyase (dddD, K28073).
Dimethyl sulfide => Dimethyl sulfoxide. Reaction R09500: Dimethyl sulfide + 2 Ferricytochrome c2 + H2O <=> Dimethyl sulfoxide + 2 Ferrocytochrome c2 + 2 H+ [EC 1.8.2.4]. Catalysed by dimethylsulfide dehydrogenase subunit alpha (ddhA, K16964); dimethylsulfide dehydrogenase subunit beta (ddhB, K16965); dimethylsulfide dehydrogenase subunit gamma (ddhC, K16966).
Dimethyl sulfoxide => Dimethyl sulfide. Reaction R09501: Dimethyl sulfide + Menaquinone + H2O <=> Dimethyl sulfoxide + Menaquinol [EC 1.8.5.3]. Catalysed by dimethyl sulfoxide reductase iron-sulfur subunit (dmsB, K00184); dimethyl sulfoxide reductase membrane subunit (dmsC, K00185); anaerobic dimethyl sulfoxide reductase subunit A (dmsA, K07306); anaerobic dimethyl sulfoxide reductase subunit B (dmsB, K07307); anaerobic dimethyl sulfoxide reductase subunit C (dmsC, K07308). Genes: E. coli dmsA, dmsB, dmsC.
Dimethyl sulfide => Methanethiol. Reaction R09786: Dimethyl sulfide + Oxygen + NADH + H+ <=> Methanethiol + Formaldehyde + NAD+ + H2O [EC 1.14.13.131]. Catalysed by dimethyl-sulfide monooxygenase (dmoA, K16967).
Methanethiol => Hydrogen sulfide. Reaction R01851: Methanethiol + Oxygen + H2O <=> Hydrogen sulfide + Formaldehyde + Hydrogen peroxide [EC 1.8.3.4]. Catalysed by methanethiol oxidase (SELENBP1, K17285). Genes: human SELENBP1; Arabidopsis SBP3, SBP1, SBP2.
Methanethiol => 2-(Methylthio)ethanesulfonate. Reaction R09997: Methanethiol + Coenzyme M <=> 2-(Methylthio)ethanesulfonate + Hydrogen sulfide [EC 2.1.1.251]. Catalysed by methylthiol:coenzyme M methyltransferase (mtsA, K16954); methylated-thiol--corrinoid protein (mtsB, K16955).
Methanethiol => Dimethyl sulfide. Reaction R11546: S-Adenosyl-L-methionine + Methanethiol <=> S-Adenosyl-L-homocysteine + Dimethyl sulfide [EC 2.1.1.334]. Catalysed by methanethiol S-methyltransferase (mddA, K21310).
S,S-Dimethyl-beta-propiothetin => Propenoyl-CoA + Dimethyl sulfide. Reaction R13453: S,S-Dimethyl-beta-propiothetin + ATP + CoA <=> Dimethyl sulfide + Propenoyl-CoA + ADP + Orthophosphate. Catalysed by DMSP lyase (dddX, K28072).
Thiosulfate => Sulfite. Reaction R01931: Thiosulfate + Cyanide ion <=> Sulfite + Thiocyanate [EC 2.8.1.1]. Catalysed by thiosulfate/3-mercaptopyruvate sulfurtransferase (TST, MPST, K01011); thiosulfate sulfurtransferase (glpE, K02439); thiosulfate sulfurtransferase (pspE, K03972). Genes: human MPST, TST; budding yeast TUM1; Arabidopsis RDH2, MST1; E. coli sseA, glpE, pspE.
Thiosulfate <=> Hydrogen sulfide + Sulfite. Reaction R10149: Thiosulfate + Menaquinol <=> Sulfite + Hydrogen sulfide + Menaquinone [EC 1.8.5.5]. Catalysed by thiosulfate reductase / polysulfide reductase chain A (phsA, psrA, K08352); thiosulfate reductase electron transport protein (phsB, K08353); thiosulfate reductase cytochrome b subunit (phsC, K08354). Genes: E. coli ydhU.
Tetrathionate => Thiosulfate. Reaction R10150: Tetrathionate + 2 e- <=> 2 Thiosulfate. Catalysed by tetrathionate reductase subunit A (ttrA, K08357); tetrathionate reductase subunit B (ttrB, K08358); tetrathionate reductase subunit C (ttrC, K08359).
Sulfur => Hydrogen sulfide + Sulfite. Reaction R07365: 4 Sulfur + 4 H2O + Oxygen <=> 2 Hydrogen sulfide + 2 Sulfite [EC 1.13.11.55]. Catalysed by sulfur oxygenase/reductase (sor, K16952).
Sulfur => Hydrogen sulfide. Reaction R10419: Hydrogen sulfide + NAD+ <=> Sulfur + NADH + H+ [EC 1.8.1.18]. Catalysed by CoA-dependent NAD(P)H sulfur oxidoreductase (CoADR, K18367).
Sulfur => Hydrogen sulfide. Reaction R10438: Hydrogen sulfide + NADP+ <=> Sulfur + NADPH + H+ [EC 1.8.1.18]. Catalysed by CoA-dependent NAD(P)H sulfur oxidoreductase (CoADR, K18367).
Reaction R13556: Acrylic acid <=> Propanoate [EC 1.3.-.-]. Catalysed by acrylate reductase flavoprotein subunit (ardA, K28483); acrylate reductase cytochrome subunit (ardB, K28484).
L-Methionine => S-Methyl-L-methionine. Reaction R00649: S-Adenosyl-L-methionine + L-Methionine <=> S-Adenosyl-L-homocysteine + S-Methyl-L-methionine [EC 2.1.1.12]. Catalysed by methionine S-methyltransferase (mmtN, K28064).
Reaction R13449: S-Methyl-L-methionine <=> 3-Aminopropyl(dimethyl)sulfanium.
Reaction R13450: 3-Aminopropyl(dimethyl)sulfanium <=> 3-Dimethylsulfoniopropionaldehyde.
Reaction R13451: 3-Dimethylsulfoniopropionaldehyde <=> S,S-Dimethyl-beta-propiothetin.
L-Homoserine => O-Succinyl-L-homoserine. Reaction R01777: Succinyl-CoA + L-Homoserine <=> CoA + O-Succinyl-L-homoserine [EC 2.3.1.46]. Catalysed by homoserine O-acetyltransferase/O-succinyltransferase (metX, K00641); homoserine O-succinyltransferase/O-acetyltransferase (metA, K00651). Genes: budding yeast MET2; E. coli metA.
Trithionate => Thiosulfate. Reaction R01930: Trithionate + H2O <=> Thiosulfate + Sulfate [EC 3.12.1.1]. Enzyme: trithionate hydrolase.
Taurine => Sulfite. Reaction R05320: Taurine + 2-Oxoglutarate + Oxygen <=> Sulfite + Aminoacetaldehyde + Succinate + CO2 [EC 1.14.11.17]. Catalysed by taurine dioxygenase (tauD, K03119). Genes: E. coli tauD.
Alkanesulfonate => Sulfite. Reaction R07210: Alkanesulfonate + Reduced FMN + Oxygen <=> Aldehyde + FMN + Sulfite + H2O [EC 1.14.14.5]. Catalysed by FMN reductase (ssuE, msuE, K00299); alkanesulfonate monooxygenase (ssuD, msuD, K04091). Genes: E. coli ssuE, ssuD.
Dimethyl sulfone => Dimethyl sulfoxide. Reaction R09498: Dimethyl sulfoxide + H2O + NAD+ <=> Dimethyl sulfone + NADH + H+ [EC 1.8.1.17]. Enzyme: dimethylsulfone reductase.
Dimethyl sulfone => Methanesulfonic acid. Reaction R10203: Dimethyl sulfone + 2 Reduced FMN + 2 Oxygen <=> Methanesulfonic acid + Formaldehyde + 2 FMN + 2 H2O [EC 1.14.14.35]. Catalysed by dimethylsulfone monooxygenase (sfnG, K17228).
Methanesulfonic acid => Sulfite. Reaction R09513: Methanesulfonic acid + NADH + H+ + Oxygen <=> Formaldehyde + NAD+ + Sulfite + H2O [EC 1.14.13.111]. Catalysed by toluene monooxygenase system ferredoxin subunit (tmoC, tbuB, K15762); toluene monooxygenase electron transfer component (tmoF, tbuC, K15765); methanesulfonate monooxygenase subunit alpha (msmA, K16968); methanesulfonate monooxygenase subunit beta (msmB, K16969).
Methanesulfonic acid => Sulfite. Reaction R10206: Methanesulfonic acid + Reduced FMN + Oxygen <=> FMN + Sulfite + H2O + Formaldehyde [EC 1.14.14.34, 1.14.14.5]. Catalysed by FMN reductase (ssuE, msuE, K00299); alkanesulfonate monooxygenase (ssuD, msuD, K04091). Genes: E. coli ssuE, ssuD.
Reaction R13448: L-Methionine <=> 4-Methylthio-2-oxobutanoic acid.
4-Methylthio-2-oxobutanoic acid => (2R)-2-Hydroxy-4-(methylsulfanyl)butanoate. Reaction R13446: (2R)-2-Hydroxy-4-(methylsulfanyl)butanoate + NADP+ <=> 4-Methylthio-2-oxobutanoic acid + NADPH + H+ [EC 1.1.1.-].
(2R)-2-Hydroxy-4-(methylsulfanyl)butanoate => (2R)-4-(Dimethylsulfaniumyl)-2-hydroxybutanoate. Reaction R12666: S-Adenosyl-L-methionine + (2R)-2-Hydroxy-4-(methylsulfanyl)butanoate <=> S-Adenosyl-L-homocysteine + (2R)-4-(Dimethylsulfaniumyl)-2-hydroxybutanoate [EC 2.1.1.373]. Catalysed by 2-hydroxy-4-(methylsulfanyl)butanoate S-methyltransferase (dsyB, K24666); MTHB methyltransferase / DMSHB decarboxylase (dsyGD, K28065).
Reaction R13447: (2R)-4-(Dimethylsulfaniumyl)-2-hydroxybutanoate <=> S,S-Dimethyl-beta-propiothetin. Catalysed by MTHB methyltransferase / DMSHB decarboxylase (dsyGD, K28065); DMSHB decarboxylase (DSYE, K28066).
Reaction R00295: Trithionate + HO- + NAD+ + 2 H2O <=> 3 HSO3- + NADH + H+ [EC 1.8.1.22]. Catalysed by dissimilatory sulfite reductase alpha subunit (dsrA, K11180); dissimilatory sulfite reductase beta subunit (dsrB, K11181); dissimilatory sulfite reductase flavoprotein subunit (dsrL, K27196).

Other orthologs on the map
sulfate/thiosulfate transport system ATP-binding protein (cysA, K02045) [EC 7.3.2.3]: E. coli cysA
sulfate/thiosulfate transport system permease protein (cysU, K02046): E. coli cysU
sulfate/thiosulfate transport system permease protein (cysW, K02047): E. coli cysW
sulfate/thiosulfate transport system substrate-binding protein (cysP, K02048): E. coli cysP
taurine transport system ATP-binding protein (tauB, K10831) [EC 7.6.2.7]: E. coli tauB
taurine transport system substrate-binding protein (tauA, K15551): E. coli tauA
taurine transport system permease protein (tauC, K15552): E. coli tauC
sulfonate transport system substrate-binding protein (ssuA, K15553): E. coli ssuA
sulfonate transport system permease protein (ssuC, K15554): E. coli ssuC
sulfonate transport system ATP-binding protein (ssuB, K15555) [EC 7.6.2.14]: E. coli ssuB
sulfate/thiosulfate transport system substrate-binding protein (sbp, K23163): E. coli sbp

Other compounds on the map
Acetate (C00033)

Modules
Cysteine biosynthesis, serine => cysteine (M00021)
Assimilatory sulfate reduction, sulfate => H2S (M00176)
Sulfur oxidation, SOX system, thiosulfate => sulfate (M00595)
Dissimilatory sulfate reduction, sulfate => H2S (M00596)
Sulfur oxidation, tetrathionate intermediate (S4I) pathway, thiosulfate => sulfur + sulfate + thiosulfate (M00984)
Dimethylsulfoniopropionate (DMSP) degradation, demethylation pathway, DMSP => methanethiol (M00990)
Dimethylsulfoniopropionate (DMSP) degradation, cleavage pathway, DMSP => propionyl-CoA (M00993)
Dimethylsulfoniopropionate (DMSP) degradation, cleavage pathway, DMSP => acetyl-CoA (M00991)
Dimethylsulfoniopropionate (DMSP) degradation, cleavage pathway, DMSP => acrylate => acetyl-CoA (M00992)
Sulfide oxidation, sulfide => sulfur (M00985)
Assimilatory sulfate reduction, plants, sulfate => H2S (M00987)
Sulfur reduction, sulfur => sulfide (M00986)

Related pathways
Glycine, serine and threonine metabolism (map00260)
Cysteine and methionine metabolism (map00270)
Propanoate metabolism (map00640)
Methane metabolism (map00680)
Other carbon fixation pathways (map00720)

Cross-references
GO: 0006790

References
Grein F et al. Unifying concepts in anaerobic respiration: Insights from dissimilatory sulfur metabolism. Biochim Biophys Acta 1827:145-60 (2013) doi:10.1016/j.bbabio.2012.09.001
Fauque GD and Barton LL. Hemoproteins in dissimilatory sulfate- and sulfur-reducing prokaryotes. Adv Microb Physiol 60:1-90 (2012) doi:10.1016/B978-0-12-398264-3.00001-2
Sakurai H et al. Inorganic sulfur oxidizing system in green sulfur bacteria. Photosynth Res 104:163-76 (2010) doi:10.1007/s11120-010-9531-2
Falkenby LG et al. Quantitative proteomics of Chlorobaculum tepidum: insights into the sulfur metabolism of a phototrophic green sulfur bacterium. FEMS Microbiol Lett 323:142-50 (2011) doi:10.1111/j.1574-6968.2011.02370.x
Gregersen LH et al. Mechanisms and evolution of oxidative sulfur metabolism in green sulfur bacteria. Front Microbiol 2:116 (2011) doi:10.3389/fmicb.2011.00116
Beller HR et al. The genome sequence of the obligately chemolithoautotrophic, facultatively anaerobic bacterium Thiobacillus denitrificans. J Bacteriol 188:1473-88 (2006) doi:10.1128/JB.188.4.1473-1488.2006
Pott AS and Dahl C. Sirohaem sulfite reductase and other proteins encoded by genes at the dsr locus of Chromatium vinosum are involved in the oxidation of intracellular sulfur. Microbiology 144 ( Pt 7):1881-94 (1998) PMID:9695921
Frigaard NU and Dahl C. Sulfur metabolism in phototrophic sulfur bacteria. Adv Microb Physiol 54:103-200 (2009) doi:10.1016/S0065-2911(08)00002-7
PubMed ids linked to this entry: 16452431, 18929068, 20143161, 21833341, 22092713, 22633058, 22982583, 9695921
